Disialosylglobopentaosylceramide
KEGG glycan G00181
Also called: Disialosyl Gb5; V3NeuAcIV6NeuAc-Gb5Cer; Disialosylgalactosylgloboside; (Gal)3 (GalNAc)1 (Glc)1 (Neu5Ac)2 (Cer)1

## Properties
Mass: 1434.3 (Cer)
Composition: (Gal)3 (GalNAc)1 (Glc)1 (Neu5Ac)2 (Cer)1

## Pathways
Glycosphingolipid biosynthesis - globo and isoglobo series (map00603)

## Classification
Lipids > SP  Sphingolipids > SP06 Acidic glycosphingolipids > SP0601 Gangliosides
Cancer-associated carbohydrates [br08441.html] > Glycosphingolipid

## Cross-references
CCSD:
GlyTouCan: G97932OH
LIPIDMAPS: LMSP0601AC00
JCGGDB: JCGG-STR003128
GlycoEpitope: EP0098

## References
Saito S et al. Common tetrasaccharide epitope NeuAc alpha 2-->3Gal beta 1-->3(Neu-Ac alpha 2-->6)GalNAc, presented by different carrier glycosylceramides or O-linked peptides, is recognized by different antibodies and ligands having distinct specificities. J Biol Chem 269:5644-52 (1994) PMID:7509790
Ito A et al. A novel ganglioside isolated from renal cell carcinoma. J Biol Chem 276:16695-703 (2001) PMID:11278988
